Pathway: L-tryptophan biosynthesis
Organism: Shigella boydii serotype 18 (strain CDC 3083-94 / BS512)

Class: Amino-acid biosynthesis

Sub-pathway: L-tryptophan from chorismate
Step 5 of 5: Tryptophan synthase alpha chain, gene trpA (SbBS512_E1485), UniProt B2U0F1, EC 4.2.1.20
  (1S,2R)-1-C-(indol-3-yl)glycerol 3-phosphate + L-serine = D-glyceraldehyde 3-phosphate + L-tryptophan + H2O [RHEA:10532]
  Evidence for the pathway: by sequence model
Step 5 of 5: Tryptophan synthase beta chain, gene trpB (SbBS512_E1486), UniProt B2U0F2, EC 4.2.1.20
  (1S,2R)-1-C-(indol-3-yl)glycerol 3-phosphate + L-serine = D-glyceraldehyde 3-phosphate + L-tryptophan + H2O [RHEA:10532]
  Cofactors: pyridoxal 5'-phosphate
  Evidence for the pathway: by sequence model
